Organism: Homo sapiens
Category: Drug Action

Summary:
Asciminib is an inhibitor of ABL/BCR-ABL1 tyrosine kinase for the treatment of patients with Philadelphia chromosome-positive CML, including those with the T315I mutation. Asciminib is an allosteric inhibitor of the BCR-ABL1 tyrosine kinase. It binds to the myristoyl pocket of the ABL1 portion of the fusion protein and locks it into an inactive conformation, preventing its oncogenic activity. Asciminib exerts its therapeutic activity by inhibiting an oncogenic protein responsible for the proliferation of CML. It may be administered orally once or twice a day depending on the condition being treated. By increasing the total daily dose 5-fold as compared to standard therapy (80mg daily vs. 400mg daily), it can be used to treat Ph+ CML with the T315I mutation, a typically treatment-resistant variant of the disease.

Proteins:
Multidrug resistance protein 1 (ABCB1, P08183); Bcr-abl1 fusion protein; Membrane protein

Genes in the diagram:
GRB2, GAB2, SOS1, CRKL, CBL, STAT5A, JAK2, SKP2, CDKN1B, MTOR, RPS6KB1, BAD, BCL2L1, MDM2, TP53, MYC

Compounds and other labels in the diagram:
BCR-ABL1; Inhibition; Proliferation; Protein

References:
PMID 29126136, PMID 1322798, PMID 10051406, PMID 8491186, PMID 10068651, PMID 9628581, PMID 16554811, PMID 22827337, PMID 11868160, PMID 17143285, PMID 1630456, PMID 8378094, PMID 8657152, PMID 8361759, PMID 15461802

Pathway: Asciminib Inhibition of BCR-ABL (SMP0126943, PW128559)